A KEGG ortholog group

## Reactions catalysed
  Ubiquinone + NADH + H+ + 4 H+ <=> Ubiquinol + NAD+ + 4 H+ (R11945)

## Pathways
  Oxidative phosphorylation (map00190)
  Metabolic pathways (map01100)

## Functional classification
  Enzymes > 1. Oxidoreductases > 1.6  Acting on NADH or NADPH > 1.6.5  With a quinone or similar compound as acceptor > 1.6.5.3  NADH:ubiquinone reductase (H+-translocating)

The ortholog described above: bidirectional [NiFe] hydrogenase diaphorase subunit
KEGG ortholog K05587
Symbol: hoxF
EC: 7.1.1.2

## Genes in model organisms
  Synechocystis sp. PCC 6803: hoxF

## Cross-references
  R11945
  COG: COG1894
  GO: 0008137
